25 reactions in ModelSEED biochemistry, ordered through shared intermediates.

1. cholesterol dehydrogenase (rxn23108): NAD + Cholesterol <=> NADH + H+ + cholest-5-en-3-one. EC 1.1.1.145; dG'0 2.2 +/- 0.4 kcal/mol (eQuilibrator)
2. cholest-5-en-3-one isomerase (rxn23109): cholest-5-en-3-one <=> Cholestenone. EC 5.3.3.1; dG'0 0.0 +/- 0.0 kcal/mol (eQuilibrator)
3. cholest-4-en-3-one 26-monooxygenase (rxn23197): NADH + O2 + H+ + Cholestenone => H2O + NAD + 3-oxocholest-4-en-26-ol. EC 1.14.13.141
4. 3-oxocholest-4-en-26-ol 26-dehydrogenase (rxn23199): NAD + 3-oxocholest-4-en-26-ol <=> NADH + H+ + 3-oxocholest-4-en-26-al. EC 1.1.1.-; dG'0 6.9 +/- 0.3 kcal/mol (eQuilibrator)
5. 3-oxocholest-4-en-26-al 26-oxidoreductase (rxn23198): H2O + NAD + 3-oxocholest-4-en-26-al => NADH + 2 H+ + 3-oxocholest-4-en-26-oate. EC 1.2.1.-; dG'0 -8.6 +/- 0.4 kcal/mol (eQuilibrator)
6. 3-oxocholest-4-en-26-oate:CoA ligase (rxn23118): ATP + CoA + 3-oxocholest-4-en-26-oate <=> PPi + AMP + 3-oxocholest-4-en-26-oyl-CoA. EC 6.2.1.3, 6.2.1.42; dG'0 -2.8 +/- 0.4 kcal/mol (eQuilibrator)
7. cholest-4-en-3,27-dione-26-CoA dehydrogenase (rxn23119): Acceptor + 3-oxocholest-4-en-26-oyl-CoA <=> 3-oxocholest-4,24-dien-26-oyl-CoA + Donor-H2. EC 1.3.99.-
8. cholest-4,24-dien-3,27-dione-26-CoA hydratase (rxn23120): 24-hydroxy-3-oxocholest-4-en-26-oyl-CoA <=> H2O + 3-oxocholest-4,24-dien-26-oyl-CoA. EC 4.2.1.-; dG'0 -0.2 +/- 0.5 kcal/mol (eQuilibrator)
9. 3-hydroxyacyl-CoA dehydrogenase (rxn23121): NAD + 24-hydroxy-3-oxocholest-4-en-26-oyl-CoA <=> NADH + H+ + 3,24-dioxocholest-4-en-26-oyl-CoA. EC 1.1.1.35; dG'0 6.4 +/- 0.3 kcal/mol (eQuilibrator)
10. propanoyl-CoA C-acyltransferase (rxn23122): CoA + 3,24-dioxocholest-4-en-26-oyl-CoA <=> Propionyl-CoA + 3-oxochol-4-en-24-oyl-CoA. EC 2.3.1.176
11. RXN-12707.c (rxn23123): Acceptor + 3-oxochol-4-en-24-oyl-CoA <=> 3-oxochol-4,22-dien-24-oyl-CoA + Donor-H2. EC 1.3.99.-
12. RXN-12708.c (rxn23124): 22-hydroxy-3-oxochol-4-en-24-oyl-CoA <=> H2O + 3-oxochol-4,22-dien-24-oyl-CoA. EC 4.2.1.-; dG'0 0.6 +/- 0.4 kcal/mol (eQuilibrator)
13. RXN-12709.c (rxn23125): NAD + 22-hydroxy-3-oxochol-4-en-24-oyl-CoA <=> NADH + H+ + 3,22-dioxochol-4-en-24-oyl-CoA. EC 1.1.1.35; dG'0 6.4 +/- 0.3 kcal/mol (eQuilibrator)
14. acetyl-CoA C-acyltransferase (rxn23126): CoA + 3,22-dioxochol-4-en-24-oyl-CoA <=> Acetyl-CoA + 3-one-23,24-bisnorchol-4-en-22-yl-CoA. EC 2.3.1.16; dG'0 -7.4 +/- 0.4 kcal/mol (eQuilibrator)
15. 3-oxo-23,24-bisnorchol-4-en-22-oyl-CoA 17(20)-dehydrogenase (rxn23146): Acceptor + 3-one-23,24-bisnorchol-4-en-22-yl-CoA <=> 3-oxo-23,24-bisnorchol-4,17(20)-dien-22-oyl-CoA + Donor-H2. EC 1.3.99.-
16. 3-oxo-23,24-bisnorchol-4,17(20)-dien-22-oyl-CoA hydratase (rxn23147): 3-oxo-23,24-bisnorchol-4-en-17-ol-22-oyl-CoA => H2O + 3-oxo-23,24-bisnorchol-4,17(20)-dien-22-oyl-CoA. EC 4.2.1.-
17. 3-oxo-23,24-bisnorchol-4-en-17-ol-22-oyl-CoA lyase (rxn23148): 3-oxo-23,24-bisnorchol-4-en-17-ol-22-oyl-CoA <=> Propionyl-CoA + Androstenedione. EC 2.3.1.-
18. unnamed reaction (rxn42714): 3-oxocholest-4-en-26-oyl-CoA <=> (25R)-3-oxocholest-4-en-26-oyl-CoA. dG'0 0.0 +/- 0.0 kcal/mol (eQuilibrator)
19. unnamed reaction (rxn47095): ATP + CoA + (25R)-3-oxo-4-cholesten-26-oate <=> PPi + AMP + (25R)-3-oxocholest-4-en-26-oyl-CoA. dG'0 -2.8 +/- 0.4 kcal/mol (eQuilibrator)
20. unnamed reaction (rxn43896): O2 + 2 H+ + 3-oxocholest-4-en-26-ol + 2 Reduced-ferredoxins <=> 2 H2O + 3-oxocholest-4-en-26-al + 2 Oxidized-ferredoxins
21. unnamed reaction (rxn44815): O2 + H+ + 3-oxocholest-4-en-26-al + 2 Reduced-ferredoxins <=> H2O + 3-oxocholest-4-en-26-oate + 2 Oxidized-ferredoxins
22. unnamed reaction (rxn45394): O2 + H+ + 2 Reduced-ferredoxins + (25R)-26-oxocholest-4-en-3-one <=> H2O + 2 Oxidized-ferredoxins + (25R)-3-oxo-4-cholesten-26-oate
23. unnamed reaction (rxn46522): O2 + 2 H+ + 2 Reduced-ferredoxins + (25R)-26-hydroxycholest-4-en-3-one <=> 2 H2O + 2 Oxidized-ferredoxins + (25R)-26-oxocholest-4-en-3-one
24. unnamed reaction (rxn47522): O2 + 2 H+ + Cholestenone + 2 Reduced-ferredoxins <=> H2O + 3-oxocholest-4-en-26-ol + 2 Oxidized-ferredoxins
25. unnamed reaction (rxn48335): O2 + 2 H+ + Cholestenone + 2 Reduced-ferredoxins <=> H2O + 2 Oxidized-ferredoxins + (25R)-26-hydroxycholest-4-en-3-one

The MetaCyc pathway above is cholesterol degradation to androstenedione II (cholesterol dehydrogenase).
Classes: Cholesterol Degradation; Steroid Degradation; Fatty Acid and Lipid Degradation; Degradation/Utilization/Assimilation
Contained in: superpathway of cholesterol degradation II (cholesterol dehydrogenase)